Pathway figure: Ferroptosis mediates diseases such as AMD, DR, Rb, RP, and RIRI
Paper: Redefining cell death: ferroptosis as a game-changer in ophthalmology. Yuan Wei, et al. Front Immunol. 2025 Nov 28;16(NA). PMC12698487, F3
Text mining of the figure suggests these Homo sapiens genes: RB1, TRIM46, USP14, GPX4, ACSL4, SLC7A11, GMFB, FABP4, TF, SLC40A1, LCN2

Caption: Ferroptosis mediates diseases such as AMD, DR, Rb, RP, and RIRI. Iron overload-induced oxidative stress triggers ferroptosis in RPECs, causing photoreceptor degeneration, a central pathway in dry AMD. Elevated LCN2 exacerbates this iron-dependent cell death by impairing iron export. In patients with AMD, excess iron accumulates in the macula, RPE, Bruch’s membrane, and drusen, while aging retinas show increased lipofuscin, 4-HNE, and MDA, lipid peroxidation markers that mirror the biochemical signature of ferroptosis. IFN-γ can also trigger ferroptosis of RPECs and promote AMD progression. Ferroptosis plays a key role in DR progression, and it promotes disease development by impairing the integrity of capillary endothelial cells. In DR, ferroptosis fuels disease progression by impairing capillary endothelial function. Under high-glucose conditions, TRIM46 is upregulated, triggering ferroptosis that destabilizes the iBRB and damages RPECs, thereby accelerating DR. Ischemia–reperfusion injury significantly downregulates SLC7A11 and GPX4 expression, leading to GSH depletion, which is the core antioxidant axis regulating ferroptosis, and dysfunction is an important mechanism of cell death in ischemia–reperfusion injury. During ischemia–reperfusion injury, ferroptosis occurs in almost all types of retinal cells. RIRI causes retinal accumulation of Fe2+, ROS, and MDA. Various studies have demonstrated that ferroptosis is a key factor leading to RP. Experimental models have established ferroptosis as a critical driver of RP. Overexpression or intraperitoneal delivery of human transferrin effectively prevents photoreceptor cell death, and iron chelators likewise rescue retinal degeneration. HO-1 is a key regulator of this process; its inhibition reduces free-iron accumulation, thereby protecting both retinal pigment epithelial cells and photoreceptors from ferroptosis-mediated degeneration. Mutations in the p53 gene and deletion of the RB1 gene have been identified to play an important role in Rb pathogenesis. Both genes have also been shown to be involved in the process of ferroptosis. 4-OI-induced ferritin degradation or USP14-targeted enhancement of ferroptosis efficiently eliminates multidrug-resistant Rb cells, offering a novel strategy to overcome chemoresistance in Rb. Abbreviations: CDK, cyclin-dependent kinase; P53, tumor protein p53; TRIM46, tripartite motif-containing protein 46; Ub, ubiquitin; USP14, ubiquitin-specific protease 14; FABP4, fatty acid-binding protein 4; AMD, age-related macular degeneration; SLC40A1, solute carrier family 40 member 1; GMFB, glia maturation factor beta; atRAL, all-trans retinol; DR, diabetic retinopathy; Rb, retinoblastoma; RP, retinitis pigmentosa; RIRI, retinal ischemia–reperfusion injury; RPECs, retinal pigment epithelial cells; 4-HNE, 4-hydroxynonenal; MDA, malondialdehyde; iBRB, inner blood–retinal barrier; GPX4, glutathione peroxidase 4; ROS, reactive oxygen species
